Relations of Homo sapiens TUT1 in Comparative Toxicogenomics Database, through Pathway Commons
Gene-to-gene relations here were derived automatically, often by joining two papers through a shared chemical. They need not mean that one gene acts on the other.

TUT1 is affected by 2-methylcholine [PMID 21179406]; CGP 52608 [PMID 28238834]; FR900359 [PMID 37730182]; N(alpha)-methyl-L-tryptophan [PMID 31054353]; Zinc deficiency [PMID 18593933]; aristolochic acid A [PMID 33212167]; bisphenol A [PMID 33376534]; copper(II) sulfate [PMID 19549813]; diazinon [PMID 22964155]; sunitinib [PMID 31533062]; valproic acid [PMID 29154799].
TUT1 is in a complex with RORA.